iAF692: Glutamate metabolism
Organism: Methanosarcina barkeri str. Fusaro
11 reactions and 15 genes.

reaction | equation | compartment | EC | gene rule | PMID
Carbamoyl-phosphate synthase (glutamine-hydrolysing) | 2 ATP + L-Glutamine + H2O + Bicarbonate -> 2 ADP + Carbamoyl phosphate + L-Glutamate + 2 H+ + Phosphate | cytosol | 6.3.5.5 | Mbar_A2374 and Mbar_A2375 | -
Glutamate Decarboxylase | L-Glutamate + H+ -> 4-Aminobutanoate + CO2 | cytosol | 4.1.1.15 | (Mbar_A0977 or Mbar_A2744) or Mbar_A2492 or Mbar_A2039 | -
4-aminobutyrate transaminase | 4-Aminobutanoate + 2-Oxoglutarate -> L-Glutamate + Succinic semialdehyde | cytosol | 2.6.1.19 | Mbar_A2386 | -
Glutamate dehydrogenase  NAD | L-Glutamate + H2O + NAD+ -> 2-Oxoglutarate + H+ + NADH + Ammonium | cytosol | 1.4.1.3, 1.4.1.2, 1.4.1.4 | Mbar_A2938 | -
Glutamate dehydrogenase (NADP) | 2-Oxoglutarate + H+ + NADPH + Ammonium -> L-Glutamate + H2O + NADP+ | cytosol | 1.4.1.13, 1.4.1.3, 1.4.1.4 | Mbar_A2938 | -
Succinate-semialdehyde dehydrogenase (NAD) | H2O + NAD+ + Succinic semialdehyde -> 2 H+ + NADH + Succinate | cytosol | 1.2.1.16, 1.2.1.24 | Mbar_A2542 or Mbar_A0503 or Mbar_A1620 | -
Succinate-semialdehyde dehydrogenase (NADP) | H2O + NADP+ + Succinic semialdehyde -> 2 H+ + NADPH + Succinate | cytosol | 1.2.1.79, 1.2.1.16 | Mbar_A2542 or Mbar_A0503 or Mbar_A1620 | -
Arginine decarboxylase | L-Arginine + H+ -> Agmatine + CO2 | cytosol | 4.1.1.19 | Mbar_A2039 or Mbar_A2492 | -
Glutamine-fructose-6-phosphate transaminase | D-Fructose 6-phosphate + L-Glutamine -> D-Glucosamine 6-phosphate + L-Glutamate | cytosol | 2.6.1.16 | Mbar_A2022 | -
Glutamine phosphoribosyldiphosphate amidotransferase | L-Glutamine + H2O + 5-Phospho-alpha-D-ribose 1-diphosphate -> L-Glutamate + Diphosphate + 5-Phospho-beta-D-ribosylamine | cytosol | 2.4.2.14 | Mbar_A3498 | -
Glutathione oxidoreductase | Oxidized glutathione + H+ + NADPH <-> 2 Reduced glutathione + NADP+ | cytosol | 1.8.1.7 | Mbar_A0570 or Mbar_A3561 | -